MNXR200233: reaction in the MetaNetX namespace

Reaction: D-mannose (MNXM1364107) + partially degraded S. cerevisiae mannan (extracellular) (MNXM1566563) + 3-alpha-D-mannopyranosyl-alpha-D-mannopyranose (MNXM4325) = S. cerevisiae mannan (MNXM1563171)
Not balanced or not checked.
Compounds:
- D-mannose (MNXM1364107; chebi:4208), C6H12O6, charge 0, SMILES OC[C@H]1OC(O)[C@@H](O)[C@@H](O)[C@@H]1O
- partially degraded S. cerevisiae mannan (extracellular) (MNXM1566563; metacycM:Partially-Degraded-Yeast-Mannan), C60H102O54P, charge -1, SMILES O=P([O-])(OC[C@H]1O[C@@H](O[C@@H]2[C@H](OC[C@H]3O[C@@H](O)[C@@H](O)[C@@H](O)[C@@H]3O)O[C@H](CO[C@@H]3O[C@H](CO[C@@H]4O[C@H](CO)[C@@H](O)[C@H](O)[C@@H]4O[C@@H]4O[C@H](CO)[C@@H](O)[C@H](O)[C@@H]4O)[C@@H](O)[C@H](O)[C@@H]3O)[C@@H](O)[C@@H]2O)[C@@H](O[C@@H]2O[C@H](CO)[C@@H](O)[C@H](O[C@@H]3O[C@H](CO)[C@@H](O)[C@H](O)[C@@H]3O)[C@@H]2O)[C@@H](O)[C@@H]1O)O[C@@H]1O[C@H](CO)[C@@H](O)[C@H](O[C@@H]2O[C@H](CO)[C@@H](O)[C@H](O)[C@@H]2O)[C@@H]1O
- 3-alpha-D-mannopyranosyl-alpha-D-mannopyranose (MNXM4325; chebi:61663), C12H22O11, charge 0, SMILES OC[C@H]1O[C@H](O[C@@H]2[C@H](O)[C@@H](O)O[C@H](CO)[C@H]2O)[C@@H](O)[C@@H](O)[C@@H]1O
- S. cerevisiae mannan (MNXM1563171; metacycM:Yeast-Mannan), C364H607N2O307P2*, charge -2, SMILES [*]OC[C@H]1O[C@H](OC[C@H]2O[C@H](OC[C@H]3O[C@H](OC[C@H]4O[C@H](OC[C@H]5O[C@H](OC[C@H]6O[C@H](OC[C@H]7O[C@H](OC[C@H]8O[C@H](OC[C@H]9O[C@H](OC[C@H]%10O[C@H](OC[C@H]%11O[C@H](OC[C@H]%12O[C@H](OC[C@H]%13O[C@H](OC[C@H]%14O[C@H](OC[C@H]%15O[C@H](O[C@@H]%16[C@H](O)[C@@H](OC[C@H]%17O[C@@H](O[C@H]%18[C@H](O)[C@@H](NC(C)=O)[C@H](O[C@H]%19[C@H](O)[C@@H](NC(C)=O)C(O)O[C@@H]%19CO)O[C@@H]%18CO)[C@@H](O)[C@@H](O[C@H]%18O[C@H](CO[C@H]%19O[C@H](CO)[C@@H](O)[C@H](O)[C@@H]%19O)[C@@H](O)[C@H](O)[C@@H]%18O[C@H]%18O[C@H](CO)[C@@H](O)[C@H](O)[C@@H]%18O[C@H]%18O[C@H](CO)[C@@H](O)[C@H](O)[C@@H]%18O)[C@@H]%17O)O[C@H](CO[C@H]%17O[C@H](CO)[C@@H](O)[C@H](O)[C@@H]%17O[C@H]%17O[C@H](CO)[C@@H](O)[C@H](O)[C@@H]%17O)[C@H]%16O)[C@@H](O)[C@@H](O)[C@@H]%15O)[C@@H](O)[C@@H](O)[C@@H]%14O)[C@@H](O)[C@@H](O)[C@@H]%13O)[C@@H](O[C@H]%13O[C@H](CO)[C@@H](O)[C@H](O)[C@@H]%13O[C@H]%13O[C@H](CO)[C@@H](O)[C@H](O[C@H]%14O[C@H](CO)[C@@H](O)[C@H](O)[C@@H]%14O)[C@@H]%13O)[C@@H](O)[C@@H]%12O)[C@@H](O[C@H]%12O[C@H](CO)[C@@H](O)[C@H](O)[C@@H]%12O[C@H]%12O[C@H](CO)[C@@H](O)[C@H](O[C@H]%13O[C@H](CO)[C@@H](O)[C@H](O)[C@@H]%13O)[C@@H]%12O)[C@@H](O)[C@@H]%11O)[C@@H](O[C@H]%11O[C@H](COP(=O)([O-])O[C@H]%12O[C@H](CO)[C@@H](O)[C@H](O)[C@@H]%12O)[C@@H](O)[C@H](O)[C@@H]%11O)[C@@H](O)[C@@H]%10O)[C@@H](O[C@H]%10O[C@H](CO)[C@@H](O)[C@H](O)[C@@H]%10O[C@H]%10O[C@H](CO)[C@@H](O)[C@H](O[C@H]%11O[C@H](CO)[C@@H](O)[C@H](O)[C@@H]%11O)[C@@H]%10O)[C@@H](O)[C@@H]9O)[C@@H](O[C@H]9O[C@H](CO)[C@@H](O)[C@H](O)[C@@H]9O[C@H]9O[C@H](CO)[C@@H](O)[C@H](O[C@H]%10O[C@H](CO)[C@@H](O)[C@H](O)[C@@H]%10O)[C@@H]9O)[C@@H](O)[C@@H]8O)[C@@H](O[C@H]8O[C@H](CO)[C@@H](O)[C@H](O)[C@@H]8O[C@H]8O[C@H](CO)[C@@H](O)[C@H](O[C@H]9O[C@H](CO)[C@@H](O)[C@H](O)[C@@H]9O)[C@@H]8O)[C@@H](O)[C@@H]7O)[C@@H](O[C@H]7O[C@H](CO)[C@@H](O)[C@H](O)[C@@H]7O[C@H]7O[C@H](CO)[C@@H](O)[C@H](O[C@H]8O[C@H](CO)[C@@H](O)[C@H](O)[C@@H]8O)[C@@H]7O)[C@@H](O)[C@@H]6O)[C@@H](O[C@H]6O[C@H](CO)[C@@H](O)[C@H](O)[C@@H]6O[C@H]6O[C@H](CO)[C@@H](O)[C@H](O[C@H]7O[C@H](CO)[C@@H](O)[C@H](O)[C@@H]7O)[C@@H]6O)[C@@H](O)[C@@H]5O)[C@@H](O[C@H]5O[C@H](COP(=O)([O-])O[C@H]6O[C@H](CO)[C@@H](O)[C@H](O[C@H]7O[C@H](CO)[C@@H](O)[C@H](O)[C@@H]7O)[C@@H]6O)[C@@H](O)[C@H](O)[C@@H]5O)[C@@H](O)[C@@H]4O)[C@@H](O[C@H]4O[C@H](CO)[C@@H](O)[C@H](O)[C@@H]4O[C@H]4O[C@H](CO)[C@@H](O)[C@H](O[C@H]5O[C@H](CO)[C@@H](O)[C@H](O)[C@@H]5O)[C@@H]4O)[C@@H](O)[C@@H]3O)[C@@H](O[C@H]3O[C@H](CO)[C@@H](O)[C@H](O)[C@@H]3O[C@H]3O[C@H](CO)[C@@H](O)[C@H](O[C@H]4O[C@H](CO)[C@@H](O)[C@H](O)[C@@H]4O)[C@@H]3O)[C@@H](O)[C@@H]2O)[C@@H](O[C@H]2O[C@H](CO)[C@@H](O)[C@H](O)[C@@H]2O[C@H]2O[C@H](CO)[C@@H](O)[C@H](O[C@H]3O[C@H](CO)[C@@H](O)[C@H](O)[C@@H]3O)[C@@H]2O)[C@@H](O)[C@@H]1O

The same reaction in each source database:
- MetaCyc RXN-23725: S. cerevisiae mannan => partially degraded S. cerevisiae mannan (extracellular) + alpha-D-mannopyranosyl-(1,3)-alpha-D-mannopyranose + D-mannopyranose
